Reaction: Acetyl-CoA + Sisomicin <-> Coenzyme A + N3'-Acetylsisomicin (SABIO-RK)

Escherichia coli: gentamicin 3'-N-acetyltransferase (EC 2.3.1.60). Source: Substrate specificity and structure-activity relationships of gentamicin acetyltransferase I. The dependence of antibiotic resistance (PMID 681328).
  Sisomicin + Acetyl-CoA => N3'-Acetylsisomicin + Coenzyme A; rate law Michaelis-Menten; pH 7.8, 25 °C; concentration(Acetyl-CoA) 6e-05 M, Km(Sisomicin) 1.7e-07 ± 1e-08 M, Vmax 5.167e-05 ± 1.667e-06 katal g^-1, kcat/Km(Sisomicin) 1.7e+07 ± 1e+06 M^-1 s^-1